Putrescine transport ATP-binding protein potG (potG, b0855, UniProt P31134)

Organism: Escherichia coli K-12 MG1655
EC: 7.6.2.16
Location: Cell inner membrane; Peripheral membrane protein (Potential)
General function: Amino acid transport and metabolism
Specific function: Part of the binding-protein-dependent transport system for putrescine. Probably responsible for energy coupling to the transport system

Metabolites:
Adenosine triphosphate; ADP; Hydrogen ion; Phosphate; Putrescine; Water

Gene Ontology:
Component: ATP-binding cassette (ABC) transporter complex; cell part; macromolecular complex; membrane; protein complex
Function: active transmembrane transporter activity; adenyl nucleotide binding; adenyl ribonucleotide binding; amine transmembrane transporter activity; ATP binding; ATPase activity; binding; catalytic activity; hydrolase activity; hydrolase activity, acting on acid anhydrides; hydrolase activity, acting on acid anhydrides, catalyzing transmembrane movement of substances; hydrolase activity, acting on acid anhydrides, in phosphorus-containing anhydrides; nucleoside binding; nucleoside-triphosphatase activity; nucleotide binding; polyamine transmembrane transporter activity; polyamine-transporting ATPase activity; purine nucleoside binding; pyrophosphatase activity; transmembrane transporter activity; transporter activity
Process: amine transport; establishment of localization; polyamine transport; transport

References:
PMID 9278503, PMID 16738553, PMID 8905232, PMID 8416922